CD72 and BCR co-stimulation by sn/RNP self antigen (Human)
GO-CAM causal activity model. Organism: Homo sapiens.
Gene products: CD72, CD79A, CD79B, LYN, PTPN6

Activities:
1. transmembrane signaling receptor activity, enabled by B cell receptor complex (made of CD79A, CD79B) [sequence similarity: GO_REF:0000024]
   input: LYN [GO_REF:0000024]
   occurs in: plasma membrane [PMID 36426942]
   part of: B cell receptor signaling pathway [GO_REF:0000024]
   small-molecule activator (+): peptide antigen (located in extracellular region)
   directly positively regulates (+) step 2 (LYN protein tyrosine kinase activity) [sequence similarity: GO_REF:0000024]

2. protein tyrosine kinase activity, enabled by LYN [direct assay: PMID 11823534]
   input: CD72 [GO_REF:0000024]
   occurs in: plasma membrane [PMID 15173188]
   part of: B cell homeostasis [GO_REF:0000024]
   directly positively regulates (+) step 3 (CD72 transmembrane signaling receptor activity) [direct assay: PMID 11823534]

3. transmembrane signaling receptor activity, enabled by CD72 [direct assay: PMID 27810925]
   occurs in: plasma membrane [PMID 1711157]
   part of: negative regulation of B cell receptor signaling pathway [PMID 1711157]
   small-molecule activator (+): peptide antigen (located in extracellular region)
   directly positively regulates (+) step 4 (PTPN6 protein tyrosine phosphatase activity) [direct assay: PMID 27810925]

4. protein tyrosine phosphatase activity, enabled by PTPN6 [direct assay: PMID 17562706]
   occurs in: cytoplasm [PMID 10940933]
   part of: negative regulation of B cell receptor signaling pathway [PMID 35941532]
Other statements:
- extracellular region